Organism: Parafrankia sp. (strain EAN1pec)

Member: Thiazole synthase, gene thiG (Franean1_1836), UniProt A8LFH1, EC 2.8.1.10
  [ThiS sulfur-carrier protein]-C-terminal-Gly-aminoethanethioate + 2-iminoacetate + 1-deoxy-D-xylulose 5-phosphate = [ThiS sulfur-carrier protein]-C-terminal Gly-Gly + 2-[(2R,5Z)-2-carboxy-4-methylthiazol-5(2H)-ylidene]ethyl phosphate + 2 H2O + H(+) [RHEA:26297]
  Location: Cytoplasm
  Function: Catalyzes the rearrangement of 1-deoxy-D-xylulose 5-phosphate (DXP) to produce the thiazole phosphate moiety of thiamine. Sulfur is provided by the thiocarboxylate moiety of the carrier protein ThiS. In vitro, sulfur can be provided by H(2)S.
  Evidence for the pathway: by sequence model

Pathway: thiamine diphosphate biosynthesis (cofactor biosynthesis) in Parafrankia sp. (strain EAN1pec).
